One subsystem of Curated model of A. baumannii AB0057 (BioModels MODEL2406250011), a genome-scale metabolic model of Acinetobacter baumannii AB0057: 64 reactions and 37 genes.

- AMP + ATP ⇌ 2 ADP in the cytoplasm. Adenylate kinase (EC 2.7.4.3), encoded by 480119.5.peg.1080. Rhea 12973, 12974; KEGG R00127; MetaNetX MNXR95450.
- AMP + triphosphate(5-) ⇌ ADP + Diphosphate in the cytoplasm. Adenylate kinase (Inorganic triphosphate) (EC 2.7.4.3), encoded by g.1744.peg.648. MetaNetX MNXR95451.
- AMP + GTP ⇌ ADP + GDP in the cytoplasm. Adentylate kinase (GTP) (EC 2.7.4.10, 2.7.4.4), encoded by 480119.5.peg.1080. Rhea 29863, 29864; MetaNetX MNXR95452.
- ATP → 3,5-cyclic AMP(1-) + Diphosphate in the cytoplasm. Adenylate cyclase (EC 4.6.1.1), encoded by g.1744.peg.2824 or g.1744.peg.924 or g.1744.peg.924 or g.1744.peg.2824. Rhea 15389, 15390; KEGG R00089; MetaNetX MNXR95444.
- 3,5-cyclic AMP(1-) + H2O → AMP + H+ in the cytoplasm. 3',5'-cyclic-nucleotide phosphodiesterase (EC 3.1.4.17, 3.1.4.53), encoded by g.1744.peg.2721. Rhea 25277, 25278; KEGG R00191; MetaNetX MNXR95886.
- ADPribose + H2O → AMP + 2 H+ + alpha-D-Ribose 5-phosphate in the cytoplasm. ADPribose diphosphatase (EC 3.6.1.13), encoded by g.1744.peg.2592. MetaNetX MNXR95480.
- Adenylylselenate + ATP → 3-Phosphoadenylylselenate + ADP + H+ in the cytoplasm. Adenylyl-selenate kinase (EC 2.7.1.25), encoded by 480119.5.peg.1058. MetaNetX MNXR95491.
- L-aspartate(1-) + GTP + IMP → N6-(1,2-Dicarboxyethyl)-AMP + GDP + 2 H+ + phosphate in the cytoplasm. Adenylosuccinate synthase (EC 6.3.4.4), encoded by 480119.5.peg.1281. Rhea 15753, 15754; KEGG R01135; MetaNetX MNXR95495.
- P(1),P(4)-bis(5-adenosyl) tetraphosphate(4-) + H2O → 2 ADP + 2 H+ in the cytoplasm. Ap4A hydrolase (EC 3.6.1.41), encoded by g.1744.peg.2871. Rhea 24252, 24253; KEGG R00125; MetaNetX MNXR95856.
- H2O + adenosine 3,5-bismonophosphate(4-) → AMP + phosphate in the cytoplasm. 3',5'-bisphosphate nucleotidase (EC 3.1.3.7, 3.1.3.97), encoded by g.1744.peg.682. Rhea 10040, 10041; KEGG R00188; MetaNetX MNXR96321.
- ATP + CMP ⇌ ADP + CDP in the cytoplasm. Cytidylate kinase (CMP) (EC 2.7.4.14, 2.7.4.25), encoded by g.1744.peg.357. Rhea 11600, 11601; KEGG R00512; MetaNetX MNXR97047.
- AMP + CTP ⇌ ADP + CDP in the cytoplasm. adenylate kinase (CTP), encoded by 480119.5.peg.1080.
- ATP + CDP ⇌ ADP + CTP in the cytoplasm. Nucleoside-diphosphate kinase (ATP:CDP) (EC 2.7.4.6), encoded by g.1744.peg.3073. Rhea 25237, 25238; KEGG R00570; MetaNetX MNXR101936.
- CTP + H2O + H+ → Ammonium + UTP in the cytoplasm. DCTP deaminase (EC 3.5.4.13), encoded by g.1744.peg.3509. Rhea 30335, 30336; KEGG R00568; MetaNetX MNXR97202.
- ATP + Ammonium + UTP → ADP + CTP + 2 H+ + phosphate in the cytoplasm. CTP synthase  NH3 (EC 6.3.4.2), encoded by g.1744.peg.1702 or g.1744.peg.496. Rhea 16597, 16598; KEGG R00571; MetaNetX MNXR96944.
- ATP + UDP ⇌ ADP + UTP in the cytoplasm. Nucleoside-diphosphate kinase (ATP:UDP) (EC 2.7.4.6), encoded by 480119.5.peg.588. Rhea 25098, 25099; KEGG R00156; MetaNetX MNXR101935.
- AMP + UTP ⇌ ADP + UDP in the cytoplasm. Uridine triphosphate:AMP phosphotransferase (EC 2.7.4.10), encoded by 480119.5.peg.1080.
- CDP + Reduced thioredoxin → dCDP + H2O + Oxidized thioredoxin in the cytoplasm. Ribonucleoside-diphosphate reductase (CDP) (EC 1.17.4.1), encoded by g.1744.peg.3492 or g.1744.peg.3293. KEGG R02024; MetaNetX MNXR104064.
- AMP + dCTP ⇌ ADP + dCDP in the cytoplasm. adenylate kinase (dCTP), encoded by 480119.5.peg.1080.
- ATP + dCMP ⇌ ADP + dCDP in the cytoplasm. Cytidylate kinase (dCMP) (EC 2.7.4.13, 2.7.4.14, 2.7.4.25), encoded by g.1744.peg.357. Rhea 25094, 25095; KEGG R01665; MetaNetX MNXR97053.
- ATP + dCDP ⇌ ADP + dCTP in the cytoplasm. Nucleoside-diphosphate kinase (ATP:dCDP) (EC 2.7.4.6), encoded by g.1744.peg.3073. Rhea 27678, 27679; KEGG R02326; MetaNetX MNXR101939.
- dCTP + H2O + H+ → dUTP + Ammonium in the cytoplasm. DCTP deaminase (EC 3.5.4.13), encoded by g.1744.peg.3509. Rhea 22680, 22681; KEGG R02325; MetaNetX MNXR97201.
- AMP + dUTP ⇌ ADP + dUDP in the cytoplasm. adenylate kinase (dUTP), encoded by 480119.5.peg.1080.
- ATP + dUDP ⇌ ADP + dUTP in the cytoplasm. Nucleoside-diphosphate kinase (ATP:dUDP) (EC 2.7.4.6), encoded by g.1744.peg.3073. Rhea 28582, 28583; KEGG R02331; MetaNetX MNXR101938.
- ATP + dUMP ⇌ ADP + dUDP in the cytoplasm. ATP:dUMP Phosphotransferase (EC 3.2.1.18), encoded by g.1744.peg.2910.
- ATP + dGMP ⇌ ADP + dGDP in the cytoplasm. Deoxyguanylate kinase (dGMP:ATP) (EC 2.7.4.12, 2.7.4.13, 2.7.4.8), encoded by g.1744.peg.2910 or g.1744.peg.2910. Rhea 12697, 12698; KEGG R02090; MetaNetX MNXR97320.
- AMP + dGTP ⇌ ADP + dGDP in the cytoplasm. adenylate kinase (dGTP), encoded by 480119.5.peg.1080.
- ATP + dGDP ⇌ ADP + dGTP in the cytoplasm. Nucleoside-diphosphate kinase (ATP:dGDP) (EC 2.7.4.6), encoded by g.1744.peg.3073. Rhea 27690, 27691; KEGG R01857; MetaNetX MNXR96118.
- Deoxyuridine + phosphate ⇌ 2-Deoxy-D-ribose 1-phosphate + uracil in the cytoplasm. Deoxyuridine phosphorylase (EC 2.4.2.1, 2.4.2.2, 2.4.2.3, 2.4.2.4), encoded by g.1744.peg.3545. Rhea 22824, 22825; KEGG R02484; MetaNetX MNXR97818.
- H2O + Hypoxanthine + NAD+ → H+ + NADH + Xanthine in the cytoplasm. Hypoxanthine dehydrogenase (EC 1.17.1.4), encoded by g.1744.peg.1540 or g.1744.peg.1928. Rhea 24670, 24671; KEGG R01768; MetaNetX MNXR100747.
- phosphate + xanthosine ⇌ alpha-D-Ribose 1-phosphate + Xanthine in the cytoplasm. Purine-nucleoside phosphorylase (Xanthosine) (EC 2.4.2.-, 2.4.2.1), encoded by g.1744.peg.3545 or g.1744.peg.1967. Rhea 27638, 27639; KEGG R02297; MetaNetX MNXR103349.
- Adenosine + phosphate ⇌ Adenine + alpha-D-Ribose 1-phosphate in the cytoplasm. Purine-nucleoside phosphorylase (Adenosine) (EC 2.4.2.1), encoded by g.1744.peg.3545. Rhea 27642, 27643; KEGG R01561; MetaNetX MNXR103343.
- H2O + IMP + NAD+ → H+ + NADH + Xanthosine 5-phosphate in the cytoplasm. IMP dehydrogenase (EC 1.1.1.205), encoded by 480119.5.peg.3624. Rhea 11708, 11709; KEGG R01130; MetaNetX MNXR100830.
- ATP + L-glutamine + H2O + Xanthosine 5-phosphate → AMP + L-glutamate(1-) + GMP + 2 H+ + Diphosphate in the cytoplasm. GMP synthase (EC 6.3.5.2), encoded by 480119.5.peg.174 or 480119.5.peg.3395. Rhea 11680, 11681; KEGG R01231; MetaNetX MNXR100384.
- ATP + GMP ⇌ ADP + GDP in the cytoplasm. Guanylate kinase (GMP:ATP) (EC 2.7.4.8), encoded by g.1744.peg.2910 or g.1744.peg.2910. Rhea 20780, 20781; KEGG R00332; MetaNetX MNXR100144.
- dATP + GMP ⇌ dADP + GDP in the cytoplasm. Guanylate kinase  GMPdATP (EC 2.7.4.8), encoded by g.1744.peg.2910. MetaNetX MNXR100145.
- AMP + dATP ⇌ ADP + dADP in the cytoplasm. adenylate kinase (dATP), encoded by 480119.5.peg.1080.
- ATP + dADP ⇌ ADP + dATP in the cytoplasm. Nucleoside-diphosphate kinase (ATP:dADP) (EC 2.7.4.6), encoded by g.1744.peg.3073. Rhea 27674, 27675; KEGG R01137; MetaNetX MNXR101940.
- ATP + dAMP(2-) ⇌ ADP + dADP in the cytoplasm. ATP:AMP Phosphotransferase Ec:2.7.4.11, encoded by g.1744.peg.648.
- GMP + H2O → Guanosine + phosphate in the cytoplasm. 5'-nucleotidase (GMP) (EC 3.1.3.5), encoded by g.1744.peg.1099. Rhea 27714, 27715; KEGG R01227; MetaNetX MNXR100381.
- Guanosine + H2O + H+ ⇌ Ammonium + xanthosine in the cytoplasm. Guanosine aminohydrolase EC:3.5.4.15, encoded by g.1744.peg.3519. Rhea 12861, 12862; KEGG R02145; MetaNetX MNXR105466.
- H2O + Xanthosine 5-phosphate → phosphate + xanthosine in the cytoplasm. 5'-nucleotidase (XMP) (EC 3.1.3.5), encoded by g.1744.peg.1099. Rhea 28530, 28531; KEGG R02719; MetaNetX MNXR102029.
- ATP + GDP ⇌ ADP + GTP in the cytoplasm. Nucleoside-diphosphate kinase (ATP:GDP) (EC 2.7.4.6), encoded by g.1744.peg.3073. Rhea 27686, 27687; KEGG R00330; MetaNetX MNXR96119.
- dAMP(2-) + H2O → 2-deoxyadenosine + phosphate in the cytoplasm. 5'-nucleotidase (dAMP) (EC 3.1.3.5, 3.1.3.89), encoded by g.1744.peg.1099. Rhea 29371, 29372; KEGG R02088; MetaNetX MNXR102036.
- 2-deoxyadenosine + H2O + H+ → Deoxyinosine + Ammonium in the cytoplasm. Deoxyadenosine deaminase (EC 3.5.4.4), encoded by g.1744.peg.3406 or g.1744.peg.152. Rhea 28190, 28191; KEGG R02556; MetaNetX MNXR97076.
- AMP + H2O → Adenosine + phosphate in the cytoplasm. 5'-nucleotidase (AMP) (EC 3.1.3.5), encoded by g.1744.peg.1099. Rhea 29375, 29376; KEGG R00183; MetaNetX MNXR102037.
- Adenosine + ATP → ADP + AMP + H+ in the cytoplasm. Adenosine kinase (EC 2.7.1.20, 2.7.1.74), encoded by g.1744.peg.3600. Rhea 20824, 20825; KEGG R00185; MetaNetX MNXR95456.
- dGMP + H2O → Deoxyguanosine + phosphate in the cytoplasm. 5'-nucleotidase (dGMP) (EC 3.1.3.5, 3.1.3.89), encoded by g.1744.peg.1099. Rhea 29379, 29380; KEGG R01968; MetaNetX MNXR102038.
- 3,5-cyclic GMP(1-) + H2O → GMP + H+ in the cytoplasm. 3',5'-cyclic-nucleotide phosphodiesterase (EC 3.1.4.17, 3.1.4.35), encoded by g.1744.peg.2721. Rhea 16957, 16958; KEGG R01234; MetaNetX MNXR100078.
- H2O + Guanosine 3,5-bis(diphosphate) → GDP + Diphosphate in the cytoplasm. Guanosine-3',5'-bis(diphosphate) 3'-diphosphatase (EC 3.1.7.2), encoded by g.1744.peg.2520. Rhea 14253, 14254; KEGG R00336; MetaNetX MNXR103109.
- ADP + Reduced thioredoxin → dADP + H2O + Oxidized thioredoxin in the cytoplasm. Ribonucleoside-diphosphate reductase (ADP) (EC 1.17.4.1), encoded by g.1744.peg.3492 or g.1744.peg.3293. KEGG R02017; MetaNetX MNXR104060.
- GDP + Reduced thioredoxin → dGDP + H2O + Oxidized thioredoxin in the cytoplasm. Ribonucleoside-diphosphate reductase (GDP) (EC 1.17.4.1), encoded by g.1744.peg.3492 or g.1744.peg.3293. KEGG R02019; MetaNetX MNXR104062.
- Reduced thioredoxin + UDP → dUDP + H2O + Oxidized thioredoxin in the cytoplasm. Ribonucleoside-diphosphate reductase (UDP) (EC 1.17.4.1), encoded by g.1744.peg.3492 or g.1744.peg.3293. KEGG R02018; MetaNetX MNXR104066.
- ATP + H+ + sulfate → 5-adenylyl sulfate(2-) + Diphosphate in the cytoplasm. Sulfate adenylyltransferase (EC 2.7.7.4), encoded by g.1744.peg.629 or g.1744.peg.326. Rhea 18133, 18134; KEGG R00529; MetaNetX MNXR104240.
- 5-adenylyl sulfate(2-) + ATP → ADP + H+ + Phosphoadenosine phosphosulfate in the cytoplasm. Adenylyl-sulfate kinase (EC 2.7.1.25), encoded by 480119.5.peg.1058. Rhea 24152, 24153; KEGG R00509; MetaNetX MNXR95159.
- ATP + Thymidine → ADP + dTMP + H+ in the cytoplasm. Thymidine kinase (ATP:thymidine) (EC 2.7.1.145, 2.7.1.21), no gene assigned. Rhea 19129, 19130; KEGG R01567; MetaNetX MNXR104885.
- ATP + dTMP → ADP + dTDP in the cytoplasm. DTMP kinase (EC 2.7.4.12, 2.7.4.13, 2.7.4.9), encoded by g.1744.peg.2472. Rhea 13517, 13518; KEGG R02094; MetaNetX MNXR97804.
- AMP + dTTP ⇌ ADP + dTDP in the cytoplasm. adenylate kinase (dTTP), encoded by 480119.5.peg.1080.
- ATP + dTDP ⇌ ADP + dTTP in the cytoplasm. Nucleoside-diphosphate kinase (ATP:dTDP) (EC 2.7.4.6), encoded by g.1744.peg.3073. Rhea 27682, 27683; KEGG R02093; MetaNetX MNXR101937.
- dTTP + H2O → dTMP + H+ + Diphosphate in the cytoplasm. Nucleoside triphosphate pyrophosphorylase (dttp) (EC 3.6.1.19, 3.6.1.9), no gene assigned. Rhea 28534, 28535; KEGG R11323; MetaNetX MNXR97809.
- dUMP + 5,10-Methylenetetrahydrofolate → 7,8-Dihydrofolate + dTMP in the cytoplasm. Thymidylate synthase (EC 2.1.1.45), encoded by g.1744.peg.3563. Rhea 12104, 12105; KEGG R02101; MetaNetX MNXR104889.
- ATP + UMP ⇌ ADP + UDP in the cytoplasm. UMP kinase (EC 2.7.4.14, 2.7.4.22, 2.7.4.4), encoded by 480119.5.peg.2242. Rhea 24400, 24401; KEGG R00158; MetaNetX MNXR105118.
- Cytidine + ITP(3-) → CMP + H+ + IDP(3-) in the cytoplasm. ITPcytidine 5-phosphotransferase (EC 2.7.4.14), encoded by g.1744.peg.357.
- ATP + IDP(3-) ⇌ ADP + ITP(3-) in the cytoplasm. Nucleoside diphosphate kinase  ATPIDP (EC 2.7.4.6), encoded by g.1744.peg.3073. Rhea 30347, 30348; KEGG R00722; MetaNetX MNXR101941.

Genes: 480119.5.peg.1080, g.1744.peg.648, g.1744.peg.2824, g.1744.peg.924, g.1744.peg.3600, g.1744.peg.2592, 480119.5.peg.1058, 480119.5.peg.1281, g.1744.peg.2871, g.1744.peg.682, g.1744.peg.1702, g.1744.peg.496, g.1744.peg.357, g.1744.peg.3406, g.1744.peg.152, g.1744.peg.3509, g.1744.peg.2910, g.1744.peg.2472, g.1744.peg.3545, 480119.5.peg.174, 480119.5.peg.3395, g.1744.peg.1540, g.1744.peg.1928, 480119.5.peg.3624, g.1744.peg.3073, 480119.5.peg.588, g.1744.peg.1099, g.1744.peg.2721, g.1744.peg.2520, g.1744.peg.1967, g.1744.peg.3492, g.1744.peg.3293, g.1744.peg.629, g.1744.peg.326, g.1744.peg.3563, 480119.5.peg.2242, g.1744.peg.3519

Subsystem: Nucleotide interconversion